costunolide synthase
KEGG ortholog K20561
Symbol: CYP71BL2
EC: 1.14.14.150

[Reactions catalysed]
* Germacrene A acid + [Reduced NADPH---hemoprotein reductase] + Oxygen <=> Costunolide + [Oxidized NADPH---hemoprotein reductase] + 2 H2O (R09575)

[Pathways]
* Sesquiterpenoid and triterpenoid biosynthesis (map00909)
* Biosynthesis of secondary metabolites (map01110)

[Functional classification]
* KEGG Orthology (KO) > Brite Hierarchies > Protein families: metabolism > Cytochrome P450
* Enzymes > 1. Oxidoreductases > 1.14  Acting on paired donors, with incorporation or reduction of molecular oxygen > 1.14.14  With reduced flavin or flavoprotein as one donor, and incorporation of one atom of oxygen into the other donor > 1.14.14.150  costunolide synthase
* Cytochrome P450 > Cytochrome P450, plant type > CYP71 family

[Cross-references]
* RN: R09575
* GO: 0102934

[References]
* Ikezawa N et al. Lettuce costunolide synthase (CYP71BL2) and its homolog (CYP71BL1) from sunflower catalyze distinct regio- and stereoselective hydroxylations in sesquiterpene lactone metabolism. J Biol Chem 286:21601-11 (2011) PMID:21515683 [CYP71BL2]
* Liu Q et al. Reconstitution of the costunolide biosynthetic pathway in yeast and Nicotiana benthamiana. PLoS One 6:e23255 (2011) PMID:21858047 [CYP71BL3]
